Caption: Ectoine biosynthesis and ectABC gene cluster from Marinococcus halophilus. A: The biosynthetic pathway for ectoine [,] and its dependence on feed-back regulation and/or transcriptional repression of the aspartate kinases in the biosynthetic pathway of the amino acids L-lysine, L-threonine and L-methionine during heterologous expression in E. coli. B: Map of the ectoine biosynthetic genes from M. halophilus as integrated in the plasmids pOSM12 and pOSM2 (only some restriction sites are shown). In case of pOSM2 the natural promoter region upstream of ectA is truncated and replaced by a lac promoter. 1, L-aspartate-kinase I-III; 2, L-aspartate-β-semialdehyde dehydrogenase; 3, L-2,4-diaminobutyric acid transaminase (ectB); 4, L-2,4-diaminobutyric acid Nγ-acetyltransferase (ectA); 5, L-ectoine synthase (ectC).
Paper: Heterologous ectoine production in Escherichia coli: By-passing the metabolic bottle-neck. Thorsten Bestvater, et al. Saline Systems. 2008;4:12-12. PMC2562377, F1
Pathway figure: Ectoine biosynthesis and ectABC gene cluster from Marinococcus halophilus
